TLR signaling
Emerging roles of Toll-like receptor 9 in cardiometabolic disorders. Sachiko Nishimoto, et al. Inflamm Regen. 2020;40:18. PMC7374824, Fig. 1

Overview of TLR signaling. TLRs are classified into cell surface TLRs and intracellular TLRs. Each TLR recognizes their specific ligands and promotes gene expression of inflammatory molecules mainly via NF-κB and IRF pathway in immune cells

Possible Homo sapiens genes, matched automatically to the figure's text: TLR2, TLR1, TLR6, TLR5, TLR4, TLR3, TLR9, TLR8, TLR7, IRF3, IRF7, MYD88, TIRAP
